MALT1 (mucosa associated lymphoid tissue lymphoma translocation gene 1)
Signalling relations curated in SPIKE. Organism: Homo sapiens.

- Member of: CBM (complex)
- Interacts with: UBC (IP) [PMID 17948050]; UBE2G2 (Y2H) [PMID 17145710, 17353931]; VHL (Y2H) [PMID 17145710]; CARD11 (IP) [PMID 17948050, 19118383]; TAB2 (IP) [PMID 17948050]; MAP3K7 (IP) [PMID 17948050]; TRAF2 (IP) [PMID 16713569]; TRAF6 [PMID 15125833, 17948050]; IKBKG (IP) [PMID 17948050]; SQSTM1 (IP) [PMID 16874300]; PRKCQ (IP) [PMID 14673152, 17363905, 21487479]